Regulator: UCHL3
Type: protein
Organism: Homo sapiens
Identifier: P15374
Protein name: Ubiquitin carboxyl-terminal hydrolase isozyme L3

Targets:
1. UCHL3 up-regulates the quantity of RPS27A by cleavage. PMID 26235645
2. UCHL3 up-regulates the quantity of UBA52 by cleavage. PMID 26235645
3. UCHL3 up-regulates the quantity of Ubiquitin (protein family) by cleavage. PMID 26235645
4. UCHL3 up-regulates the activity of RAD51 by deubiquitination at Lys57, Lys58, Lys64. PMID 27941124